6-deoxy-6-sulfo-D-glucono-1,5-lactone (cpd32992) in ModelSEED biochemistry

formula C6H9O8S, charge -1, mass 241.192; SMILES O=C1O[C@H](CS(=O)(=O)[O-])[C@@H](O)[C@H](O)[C@H]1O; InChIKey YOMAOVCVRGQULE-SQOUGZDYSA-M

Synonyms: 6-deoxy-6-sulfogluconolactone; [(2S,3S,4S,5R)-3,4,5-trihydroxy-6-oxooxan-2-yl]methanesulfonate

MetaCyc CPD-18481; ChEBI 88091

Formed in:
- NAD + sulfoquinovose <=> NADH + H+ + 6-deoxy-6-sulfo-D-glucono-1,5-lactone (rxn45299, EC 1.1.1.390)
Consumed in:
- H2O + 6-deoxy-6-sulfo-D-glucono-1,5-lactone <=> H+ + 6-deoxy-6-sulfo-D-gluconate (rxn41692, EC 3.1.1.99)